Reaction: 2 PMF (MNXM01) [side 1] + ubiquinone-8 (MNXM1368798) [side 2] + cytochrome-cbb-red (MNXM164699) [side 2] = 2 PMF (MNXM01) [side 2] + cytochrome-cbb-ox (MNXM164698) [side 2] + ubiquinol-8 (MNXM191) [side 2]
Not balanced or not checked. Transport between compartments.
Compounds:
- PMF (MNXM01; mnx:PMF), H, charge 1, SMILES [H+]
- ubiquinone-8 (MNXM1368798; chebi:61683), C49H74O4, charge 0, SMILES COC1=C(OC)C(=O)C(C/C=C(\C)CC/C=C(\C)CC/C=C(\C)CC/C=C(\C)CC/C=C(\C)CC/C=C(\C)CC/C=C(\C)CCC=C(C)C)=C(C)C1=O
- cytochrome-cbb-red (MNXM164699; seedM:cpd18082)
- cytochrome-cbb-ox (MNXM164698; seedM:cpd18081)
- ubiquinol-8 (MNXM191; chebi:61682), C49H76O4, charge 0, SMILES COC1=C(O)C(C)=C(C/C=C(\C)CC/C=C(\C)CC/C=C(\C)CC/C=C(\C)CC/C=C(\C)CC/C=C(\C)CC/C=C(\C)CCC=C(C)C)C(O)=C1OC

The same reaction in each source database:
- ModelSEED: Ubiquinol-8 [inside] + cytochrome-cbb-ox [inside] = 2 H+ [outside] + Ubiquinone-8 [inside] + cytochrome-cbb-red [inside]

Names: cytochrome oxidase cbb3 (Ubiquinol-8: 2 protons)

Source identifiers: ModelSEED rxn14425
MetaNetX MNXR137931
